Caption: Synthetic pathway of 4-EMPB
Paper: Investigating the effects of two novel 4-MMPB analogs as potent lipoxygenase inhibitors for prostate cancer treatment. Sonia Iranpour, et al. J Biol Res (Thessalon). 2021 Dec;28:10. PMC8097893, F1
Pathway figure: Investigating the effects of two novel 4-MMPB analogs as potent lipoxygenase inhibitors for prostate cancer treatment
